Regulatory module: Module M111: acetoin biosynthetic process
Species: Bacillus subtilis subsp. subtilis str. 168
Database: Abasy Atlas
Enriched processes: acetoin biosynthetic process (GO:0045151, q = 1.3e-06)
Method: natural decomposition of the regulatory network into locally independent modules

Genes:
- BSU_misc_RNA_67
- alsD: alpha-acetolactate decarboxylase
- alsR: HTH-type transcriptional regulator AlsR
- alsS: acetolactate synthase
- cydA: cytochrome d ubiquinol oxidase subunit 1
- cydB: cytochrome d ubiquinol oxidase subunit 2
- cydC: ATP-binding/permease protein CydC
- cydD: ATP-binding/permease protein CydD
- hemZ: oxygen-independent coproporphyrinogen-III oxidase
- lctP: L-lactate permease
- ldh: L-lactate dehydrogenase
- rex: hypothetical protein
- yjlC
- yjlD
- ywcJ: transporter
